Organism: Mus musculus
Source: CORUM 5.0

Subunits:
Ash2l
Kmt2b
Pax7
Wdr5

Complex: Pax7-HMT complex